PTGIS (Homo sapiens): relations recorded in Recon X
The pairs below are inferred automatically from reactions and complexes. Any citations are for those, not for the pair itself.

PTGIS catalyses a step that follows the step catalysed by HPGDS [PMID 2120373, 2491846, 9065498, 9353279]; PTGDS [PMID 2120373, 2491846, 9065498, 9353279]; PTGES [PMID 2120373, 2491846, 11847219]; PTGS1 [PMID 1380156, 1907252, 2120373, 2491846, 4514999, 7947975 and 4 more]; PTGS2 [PMID 1380156, 1907252, 2120373, 2491846, 4514999, 7947975 and 5 more].
PTGIS catalyses a step that precedes the step catalysed by HPGDS [PMID 2120373, 2491846, 9065498, 9353279]; PTGDS [PMID 2120373, 2491846, 9065498, 9353279]; PTGES [PMID 2120373, 2491846, 11847219].
PTGIS controls consumption of prostaglandin H2(1-) [PMID 2120373, 2491846, 15115769]; prostaglandin I2(1-) [PMID 2120373, 2491846].
PTGIS controls production of prostaglandin H2(1-) [PMID 2120373, 2491846]; prostaglandin I2(1-) [PMID 2120373, 2491846, 15115769].